A KEGG ortholog group

## Functional classification
  KEGG Orthology (KO) > Brite Hierarchies > Protein families: genetic information processing > Ribosome biogenesis
  KEGG Orthology (KO) > Brite Hierarchies > RNA family > Non-coding RNAs
  Ribosome biogenesis > Related small nucleolar RNAs > Box H/ACA snoRNAs > SnoRNAs act as guides for pseudouridynation
  Non-coding RNAs > Small non-coding RNA > Small nucleolar RNA

The ortholog described above: small nucleolar RNA SNORA2/34
KEGG ortholog K14922
Symbol: SNORA2_34, ACA2_34

## Genes in model organisms
  Homo sapiens (human): 124901526, 124904808, 124906144, SNORA2A, SNORA2B, SNORA2C
  Mus musculus (house mouse): Snora2b, Snora34, Gm24166, Gm22806, Gm22353
  Arabidopsis thaliana (thale cress): AT4G03925
  Rattus norvegicus (rat): 120093424, Snora2b, 120097978

## References
  Kiss AM et al. Human box H/ACA pseudouridylation guide RNA machinery. Mol Cell Biol 24:5797-807 (2004) doi:10.1128/MCB.24.13.5797-5807.2004
